Pyroptosis in periodontitis
From gum inflammation to oral cancers: pyroptosis as the molecular torchbearer in periodontitis-driven carcinogenesis. Shabnam Ghasemzadeh, et al. Discov Oncol. 2025 Dec;16(NA). PMC12401865, F2

Pyroptosis in periodontitis. In the context of periodontitis, a chronic inflammatory disease affecting the tissues surrounding the teeth, TLR4 has emerged as a focal point of research due to its pivotal role in the LPS-mediated pyroptosis pathway, a form of programmed cell death marked by inflammatory cell lysis. TLR4, present on various immune cells like macrophages, dendritic cells, and epithelial cells, functions primarily to detect and respond to specific molecular patterns associated with pathogens, particularly bacterial LPS found in gram-negative bacteria’s outer membrane. Upon encountering LPS in periodontal tissues, TLR4 initiates a signaling cascade within the cell, activating downstream pathways leading to inflammatory responses characterized by the production and release of pro-inflammatory molecules. This activation triggers intracellular signaling events involving adapter proteins like MyD88, culminating in the activation of transcription factors such as NF-κB, which promote the transcription of genes encoding cytokines like IL-1β, IL-6, and TNF-α, as well as chemokines that attract immune cells to the site of inflammation. Consequently, the released pro-inflammatory molecules and chemokines recruit and activate immune cells like neutrophils and monocytes, exacerbating the inflammatory response and contributing to the degradation of periodontal tissues. Overall, TLR4’s recognition of bacterial LPS and subsequent activation of inflammatory pathways are central to periodontitis’s pathogenesis, perpetuating chronic inflammation and tissue damage in affected individuals

Possible Homo sapiens genes, matched automatically to the figure's text: TLR5, TLR1, TLR6, TLR2, TLR4, MYD88, TLR7, TLR9, TLR3, IL6, TNF, CCL2, CXCL8, CD86, CD80
Possible Mus musculus genes, matched automatically to the figure's text: Tlr5, Tlr1, Tlr6, Tlr2, Myd88, Tlr7, Tlr9, Tlr3, Il6, Tnf, Ccl2, Cd86, Cd80
